Pathway figure: Molecular and cellular alterations involved in neuronal dysfunction in Alzheimer's disease (AD)
Paper: Impaired Adaptive Cellular Responses to Oxidative Stress and the Pathogenesis of Alzheimer's Disease. Sarah J. Texel, et al. Antioxid Redox Signal. 2011 Apr 15;14(8):1519-1534. PMC3061199, F1

Caption: Molecular and cellular alterations involved in neuronal dysfunction in Alzheimer's disease (AD). The β-amyloid precursor protein (APP) is cleaved by β-secretase (β) and γ-secretase (γ), resulting in the liberation of the amyloid β-peptide (Aβ). Aβ may interact with Fe2+ and Cu+ to generate hydrogen peroxide and hydroxyl radical, resulting in membrane lipid peroxidation that generates toxic aldehydes that impair the function of membrane Na+ and Ca2+ ATPases (ion pumps). The membrane then depolarizes, and glutamate receptor channels (N-methyl-D-aspartate receptor, N-methyl-D-aspartate receptor) and voltage-dependent Ca2+ channels (VDCC) open and Ca2+ enters the cytoplasm. Aβ may also form Ca2+-permeable pores in the plasma membrane; the interaction of Aβ with the plasma membrane may be facilitated by binding to phosphatidylserine (PtdS). Aβ may also act directly on mitochondria to induce superoxide anion radical (O2•−) production, Ca2+ overload, and decreased ATP production. Amyloidogenic APP processing prevent α-secretase (α) cleavage of APP, which normally generates an activity-dependent secreted form of APP (sAPPα) that engages a signaling pathway involving cyclic guanosine monophosphate (cGMP) that activates K+ channels, thereby hyperpolarizing the membrane and reducing Ca2+ influx and free radical production. Amyloidogenic processing also generates an intracellular APP domain (AICD) that can translocate to the nucleus and modify gene transcription in ways that perturb redox and Ca2+ homeostasis. Presenilin-1 (PS) functions as a Ca2+ leak channel in the endoplasmic reticulum (ER) and PS mutations may impair this Ca2+ leak channel function resulting in excessive accumulation of Ca2+ in the ER and enhanced Ca2+ release through ryanodine receptor (RyR) and IP3 receptor (IP3R) channels. There is also evidence that PS can interact directly or indirectly with RyR and smooth ER Ca2+-ATPase (SERCA) to alter ER Ca2+ release and uptake. Altogether, the cascade of events described here first impairs synaptic transmission and may ultimately kill neurons in AD. Modified from Bezprozvanny and Mattson (). For interpretation of the references to color in this figure legend, the reader is referred to the web version of this article at www.liebertonline.com/ars.
